MNXR130149: streptopain

Reaction: AG-3-nitrotyrosine + 2-Aminobenzoyl-KIK = 2-Aminobenzoyl-KIKAG-3-nitrotyrosine + H2O
Not balanced or not checked.
Compounds:
- AG-3-nitrotyrosine (MNXM162303; sabiorkM:26027)
- 2-Aminobenzoyl-KIK (MNXM165745; sabiorkM:26065)
- 2-Aminobenzoyl-KIKAG-3-nitrotyrosine (MNXM165746; sabiorkM:26066)
- H2O (WATER; mnx:WATER), H2O, charge 0, SMILES [H]O[H]
EC numbers: 3.4.22.10 (streptopain)

The same reaction in each source database:
- SABIO-RK 10912: H2O + 2-Aminobenzoyl-KIKAG-3-nitrotyrosine = AG-3-nitrotyrosine + 2-Aminobenzoyl-KIK
